Ubp1 (MGI:MGI:104889)
GO-CAM causal activity model. Organism: Mus musculus.

Annotated activities:
- Ubp1 acts causally upstream of or within angiogenesis [PMID 15282311]